Relations between molecules in a Homo sapiens pathway from NCI Pathway Interaction Database.
Pathway Commons derived these pairs by rule from the database's reactions. Any PMIDs belong to those reactions, and may not test the pair.

- Ceramide affects MAP3K1 [PMID 7600581, 7600582, 7992057, 8910292, 9305638, 9487126 and 9 more].
- Ca ++ affects MAPK1, MAPK3 [PMID 1330321, 7898932, 7992057, 8223433, 8226933, 8248196 and 72 more].
- GTP affects CASP8 [PMID 8681376, 9311998, 10783243, 10894160, 10894161, 11278665 and 5 more]; MAP3K1 [PMID 7600581, 7600582, 7992057, 8910292, 9305638, 9487126 and 9 more]; MAPK1, MAPK3 [PMID 1330321, 7898932, 7992057, 8223433, 8226933, 8248196 and 68 more].
- sphingosine 1-phosphate affects MAPK1, MAPK3 [PMID 1330321, 7898932, 7992057, 8223433, 8226933, 8248196 and 71 more].
- CASP8 changes the state of CHUK, IKBKB [PMID 9430227, 10795740, 10958661, 11429546, 11461927, 15218148 and 2 more]; IKBKG [PMID 9430227, 10795740, 10958661, 11429546, 11461927, 15218148 and 4 more]; RIPK1 [PMID 7531702, 10521396, 10969767, 11002422, 11101870, 11461927 and 39 more].
- DAP3 changes the state of CASP8 [PMID 8681376, 9311998, 10783243, 10894160, 10894161, 11278665 and 5 more].
- EGF changes the state of BAD, RB1 [PMID 1313189, 7523573, 10200443, 10395296, 11031259, 11777929 and 5 more]; BAX [PMID 1313189, 7523573, 10200443, 10395296, 10438487, 11031259 and 8 more]; CTSD [PMID 1313189, 7523573, 10200443, 10395296, 10508159, 11031259 and 6 more]; KSR1 [PMID 1313189, 7523573, 9094715, 10200443, 10395296, 11031259 and 6 more]; MAP3K1 [PMID 1313189, 7523573, 7600581, 7600582, 7992057, 8910292 and 20 more]; MAPK10, MAPK8, MAPK9 [PMID 1313189, 7523573, 8878481, 9362518, 10200443, 10318845 and 29 more]; MAPK3 [PMID 1313189, 7523573, 10200443, 10395296, 11031259, 11350735 and 11 more]; PRKCD [PMID 1313189, 7523573, 10200443, 10395296, 11031259, 11350735 and 6 more]; PRKCZ [PMID 1313189, 7523573, 10200443, 10395296, 11031259, 11777929 and 6 more]; PRKRA [PMID 1313189, 7523573, 10200443, 10395296, 11031259, 11148216 and 6 more].
- FADD changes the state of CASP10 [PMID 924610, 9242610, 9311998, 11717445, 12884866, 16319225 and 4 more]; CASP8 [PMID 8681376, 9184224, 9311998, 9501089, 10783243, 10894160 and 24 more]; CHUK, IKBKB, IKBKG [PMID 9430227, 10795740, 10958661, 11429546, 11461927, 15218148 and 2 more]; SMPD1 [PMID 7523573, 7923351, 9321399, 10026132, 10187805, 10200443 and 1 more].
- KSR1 changes the state of MAPK1, MAPK3 [PMID 1330321, 3287375, 7898932, 7992057, 8223433, 8226933 and 98 more].
- MAP2K4 changes the state of MAPK8 [PMID 7600581, 7600582, 7652575, 7839144, 7992057, 8137421 and 302 more].
- MAP3K1 changes the state of MAP2K4 [PMID 7600582, 7855889, 7992057, 7997270, 8631303, 8910292 and 21 more].
- Each of MAPK1, MAPK3 changes the state of CASP8 [PMID 8681376, 9311998, 10783243, 10894160, 10894161, 11278665 and 11 more].
- RIPK1 changes the state of CASP8 [PMID 8681376, 8681377, 9311998, 10783243, 10894160, 10894161 and 18 more]; CHUK, IKBKB [PMID 8638164, 9008162, 9430227, 9689078, 10094049, 10606001 and 31 more]; IKBKG [PMID 8638164, 9008162, 9430227, 9689078, 10094049, 10606001 and 29 more].
- SMPD1 changes the state of BAD, RB1 [PMID 1313189, 7523573, 10200443, 11031259, 11777929, 16636669]; BAX [PMID 1313189, 7523573, 10200443, 10438487, 11031259, 11777929 and 2 more]; CTSD [PMID 1313189, 7523573, 10200443, 10508159, 11031259, 11777929 and 1 more]; KSR1 [PMID 1313189, 7523573, 9094715, 10200443, 11031259, 11777929 and 1 more]; MAP3K1 [PMID 1313189, 7523573, 7600581, 7600582, 7992057, 8910292 and 15 more]; MAPK10, MAPK8, MAPK9 [PMID 1313189, 7523573, 8878481, 9362518, 10200443, 10318845 and 24 more]; MAPK3 [PMID 1313189, 7523573, 10200443, 11031259, 11350735, 11777929 and 1 more]; PRKCD [PMID 1313189, 7523573, 7935392, 8319594, 10200443, 10330161 and 9 more]; PRKCZ [PMID 1313189, 7523573, 10200443, 11031259, 11777929, 15901738 and 1 more]; PRKRA [PMID 1313189, 7523573, 10200443, 11031259, 11148216, 11777929 and 1 more].
- SMPD2 changes the state of BAD, RB1 [PMID 1313189, 7523573, 10200443, 11031259, 11777929, 16636669]; BAX [PMID 1313189, 7523573, 10200443, 10438487, 11031259, 11777929 and 2 more]; CTSD [PMID 1313189, 7523573, 10200443, 10508159, 11031259, 11777929 and 1 more]; KSR1 [PMID 1313189, 7523573, 9094715, 10200443, 11031259, 11777929 and 1 more]; MAP3K1 [PMID 1313189, 7523573, 7600581, 7600582, 7992057, 8910292 and 15 more]; MAPK10, MAPK8, MAPK9 [PMID 1313189, 7523573, 8878481, 9362518, 10200443, 10318845 and 24 more]; MAPK3, PRKCD [PMID 1313189, 7523573, 10200443, 11031259, 11350735, 11777929 and 1 more]; PRKCZ [PMID 1313189, 7523573, 10200443, 11031259, 11777929, 15901738 and 1 more]; PRKRA [PMID 1313189, 7523573, 10200443, 11031259, 11148216, 11777929 and 1 more].
- TNFRSF10A changes the state of CASP10 [PMID 924610, 9242610, 9311998, 11717445, 16319225, 16980609]; CASP8 [PMID 8681376, 9311998, 10783243, 10894160, 10894161, 11278665 and 5 more]; CHUK, IKBKB, IKBKG [PMID 9430227, 10795740, 10958661, 11429546, 11461927, 15218148 and 2 more].
- TNFRSF10B changes the state of CASP10 [PMID 924610, 9242610, 9311998, 11717445, 16319225, 16980609]; CASP8 [PMID 8681376, 9311998, 9501089, 10783243, 10894160, 10894161 and 11 more]; CHUK, IKBKB, IKBKG [PMID 9430227, 10795740, 10958661, 11429546, 11461927, 15218148 and 2 more]; SMPD1 [PMID 7523573, 7923351, 9321399, 10026132, 10187805, 10200443 and 1 more].
- TNFRSF10D changes the state of CASP10 [PMID 9242610, 9311998, 16319225, 16980609].
- TNFSF10 changes the state of CASP10 [PMID 924610, 9242610, 9311998, 11717445, 16319225, 16980609 and 1 more]; CASP8 [PMID 8681376, 9311998, 9501089, 10783243, 10894160, 10894161 and 36 more]; CHUK, IKBKB, IKBKG [PMID 9430227, 10795740, 10958661, 11429546, 11461927, 15218148 and 2 more]; PIK3CA, PIK3CB, PIK3R1 [PMID 12668516, 16033886, 20153221]; SMPD1 [PMID 7523573, 7923351, 9321399, 10026132, 10187805, 10200443 and 1 more].
- TRADD changes the state of CASP8 [PMID 8681376, 8681377, 9311998, 9501089, 10783243, 10894160 and 8 more]; CHUK, IKBKB, IKBKG [PMID 9430227, 10795740, 10958661, 11429546, 11461927, 15218148 and 2 more]; SMPD1 [PMID 7523573, 7923351, 9321399, 10026132, 10187805, 10200443 and 3 more].
- TRAF2 changes the state of CASP8 [PMID 8681376, 8681377, 9311998, 9501089, 10783243, 10894160 and 8 more]; CHUK, IKBKB [PMID 8638164, 9008162, 9430227, 9689078, 10094049, 10606001 and 31 more]; IKBKG [PMID 8638164, 9008162, 9430227, 9689078, 10094049, 10606001 and 29 more]; SMPD1 [PMID 7523573, 7923351, 9321399, 10026132, 10187805, 10200443 and 3 more].
- Each of FADD, TNFRSF10A, TNFRSF10B, TRADD, TRAF2 controls phosphorylation of MAP3K1 [PMID 7600581, 7600582, 7992057, 8910292, 9305638, 9487126 and 9 more].
- KSR1 controls phosphorylation of MAPK1, MAPK3 [PMID 1330321, 7898932, 7992057, 8223433, 8226933, 8248196 and 68 more].
- MAP2K4 controls phosphorylation of MAPK8 [PMID 7600581, 7600582, 7652575, 7839144, 7992057, 8137421 and 301 more].
- MAP3K1 controls phosphorylation of MAP2K4 [PMID 7600582, 7855889, 7992057, 7997270, 8631303, 8910292 and 21 more].
- RIPK1 controls phosphorylation of MAP3K1 [PMID 7600581, 7600582, 7992057, 8910292, 9305638, 9487126 and 10 more].
- TNFSF10 controls phosphorylation of MAP3K1 [PMID 7600581, 7600582, 7992057, 8910292, 9305638, 9487126 and 9 more]; MAPK1, MAPK3 [PMID 1330321, 7898932, 7992057, 8223433, 8226933, 8248196 and 68 more].
- EGF catalyses a step that precedes the step catalysed by SMPD1 [PMID 1313189, 7523573, 10200443, 10395296, 11031259, 11777929 and 6 more].
- SMPD1 catalyses a step that precedes the step catalysed by EGF [PMID 1313189, 7523573, 10200443, 10395296, 11031259, 11777929 and 6 more]; SMPD2 [PMID 1313189, 7523573, 10200443, 11031259, 11777929, 15271800 and 1 more].
- SMPD2 catalyses a step that precedes the step catalysed by SMPD1 [PMID 1313189, 7523573, 10200443, 11031259, 11777929, 15271800 and 1 more].
- EGF controls production of Ceramide [PMID 1313189, 7523573, 10200443, 10395296, 11031259, 11777929 and 5 more].
- Each of SMPD1, SMPD2 controls production of Ceramide [PMID 1313189, 7523573, 10200443, 11031259, 11777929, 16636669].
- Found in complexes with one another: FADD, RIPK1, TNFRSF10A, TNFSF10, TRADD, TRAF2 [PMID 8612133, 8943045, 12796506, 14681455, 16537970, 20005846 and 2 more].
- Found in complexes with one another: FADD, RIPK1, TNFRSF10B, TNFSF10, TRADD, TRAF2 [PMID 27542249].
- Found in complexes with one another: DAP3, FADD, TNFRSF10A, TNFSF10.
- Found in complexes with one another: TNFRSF10C, TNFSF10.
- Found in complexes with one another: TNFRSF10D, TNFSF10.
- Found in complexes with one another: CHUK, IKBKB, IKBKG [PMID 9346485, 9751059, 9751060, 10893415, 11057907, 11971985 and 10 more].
- Found in complexes with one another: PIK3CA, PIK3R1 [PMID 10372961, 10508235, 11114738, 13678960, 14681455, 15689573 and 7 more].
- Found in complexes with one another: PIK3CB, PIK3R1 [PMID 10372961, 10508235, 11114738, 13678960, 14681455, 15689573 and 7 more].

Genes (36): BAD, BAX, CASP10, CASP8, CHUK, CTSD, DAP3, EGF, FADD, IKBKB, IKBKG, KSR1, MAP2K4, MAP3K1, MAPK1, MAPK10, MAPK3, MAPK8, MAPK9, PIK3CA, PIK3CB, PIK3R1, PRKCD, PRKCZ, PRKRA, RB1, RIPK1, SMPD1, SMPD2, TNFRSF10A, TNFRSF10B, TNFRSF10C, TNFRSF10D, TNFSF10, TRADD, TRAF2
Small molecules (4): Ca ++; Ceramide; GTP; sphingosine 1-phosphate

Pathway: TRAIL signaling pathway